Organism: Homo sapiens

Subunits:
CREB-binding protein (CREBBP, UniProt Q92793), EC 2.3.1.48. Acetylates histones, giving a specific tag for transcriptional activation. Also acetylates non-histone proteins, like NCOA3 and FOXO1. Binds specifically to phosphorylated CREB and enhances its transcriptional activity toward cAMP-responsive genes. Acts as a coactivator of ALX1 in the presence of EP300.
Nuclear receptor coactivator 1 (NCOA1, UniProt Q15788), EC 2.3.1.48. Nuclear receptor coactivator that directly binds nuclear receptors and stimulates the transcriptional activities in a hormone-dependent fashion. Involved in the coactivation of different nuclear receptors, such as for steroids (PGR, GR and ER), retinoids (RXRs), thyroid hormone (TRs) and prostanoids (PPARs). Also involved in coactivation mediated by STAT3, STAT5A, STAT5B and STAT6 transcription factors. Displays histone acetyltransferase activity toward H3 and H4; the relevance of such activity remains however unclear. Plays a central role in creating multisubunit coactivator complexes that act via remodeling of chromatin, and possibly acts by participating in both chromatin remodeling and recruitment of general transcription factors. Required with NCOA2 to control energy balance between white and brown adipose tissues. Required for mediating steroid hormone response. Isoform 2 has a higher thyroid hormone-dependent transactivation activity than isoform 1 and isoform 3.
Nuclear receptor coactivator 2 (NCOA2, UniProt Q15596). Transcriptional coactivator for steroid receptors and nuclear receptors. Coactivator of the steroid binding domain (AF-2) but not of the modulating N-terminal domain (AF-1). Required with NCOA1 to control energy balance between white and brown adipose tissues. Critical regulator of glucose metabolism regulation, acts as RORA coactivator to specifically modulate G6PC expression. Involved in the positive regulation of the transcriptional activity of the glucocorticoid receptor NR3C1 by sumoylation enhancer RWDD3. Positively regulates the circadian clock by acting as a transcriptional coactivator for the CLOCK-ARNTL/BMAL1 heterodimer (By similarity).
60 kDa SS-A/Ro ribonucleoprotein (TROVE2, UniProt P10155). RNA-binding protein that binds to misfolded non-coding RNAs, pre-5S rRNA, and several small cytoplasmic RNA molecules known as Y RNAs. May stabilize some of these RNAs and protect them from degradation.

Enzyme or complex: SRC-1 complex